Reaction: H2O + Angiotensin I <-> Angiotensin II + His-Arg (SABIO-RK)
MetaNetX Reaction: MNXR130914

Homo sapiens: chymase (EC 3.4.21.39), CMA1 (P23946). Source: Multiple Determinants for theH igh Substrate Specificity of an Angiotensin II-forming Chymase from the Human Heart (PMID 1918036).
  - H2O + Angiotensin I => Angiotensin II + His-Arg; tissue heart; rate law Michaelis-Menten; recombinant; pH 8, 37 °C; kcat 73 ± 6 s^-1, kcat/Km(Angiotensin I) 6.6e+05 M^-1 s^-1, concentration(Angiotensin I) 1e-05 to 0.0007 M, Km(Angiotensin I) 0.00011 ± 1e-05 M, concentration(unknown compound) 1.08e-10 to 2.165e-09 M